BMS 961
Mus musculus, Comparative Toxicogenomics Database, MeSH C514178

BMS 961 results in increased expression of mRNA:
- Gdf10, Mgp (PMID 18703560)
- Tslp (PMID 16880407)

Interactions in context:
- [BMS 961 co-treated with BMS 649] results in decreased phosphorylation of AKT1 protein (PMID 16288212)
- [BMS 961 co-treated with BMS 649] results in increased phosphorylation of AKT1 protein (PMID 16288212)
- [BMS 961 co-treated with BMS 649] results in increased expression of PIK3R1 mRNA (PMID 16288212)
- [BMS 961 co-treated with BMS 649] results in increased expression of PIK3R1 protein (PMID 16288212)
- [BMS 961 co-treated with Calcitriol] results in increased expression of TSLP mRNA (PMID 16880407)
